1,4-dihydropyridine
Homo sapiens, Comparative Toxicogenomics Database, MeSH C038806

1,4-dihydropyridine results in increased activity of protein:
- AR, ESR1, NR1H4, PPARD, PPARG, VDR (PMID 25257666)

Interactions in context:
- 1,4-dihydropyridine inhibits the reaction [Chenodeoxycholic Acid results in increased activity of NR1H4 protein] (PMID 25257666)
- 1,4-dihydropyridine analog binds to and results in decreased activity of NR3C1 protein alternative form (PMID 15698539)

Effects on cell and tissue processes:
- 1,4-dihydropyridine metabolite affects ATP biosynthetic process, in HCT116 Cells (PMID 35435491)
- 1,4-dihydropyridine results in increased positive regulation of cell death, in HEK293 Cells (PMID 25257666)
- 1,4-dihydropyridine analog results in increased vasodilation, in Brain, Blood Vessels (PMID 33121)
